FCF1: pathway-derived functional interactions
Reactome functional interaction network. Organism: Homo sapiens.

FCF1 acts on [activation, same complex, shared input] BMS1, DCAF13, DDX47, DDX49, DDX52, DHX37, EMG1, FBL, IMP3, IMP4, KRR1, MPHOSPH10, NOC4L, NOP14, NOP56, NOP58, PDCD11, PWP2, RCL1, RRP9, SNU13, TBL3, UTP11, UTP14A, UTP20, UTP25, UTP3, UTP6, WDR3, WDR36, WDR46.
FCF1 acts on and is acted on by [activation, same complex, shared input] NOL6, RRP36, RRP7A, UTP18.
FCF1 is acted on by [activation, catalysis] EXOSC10, EXOSC5, MTREX, XRN2.
FCF1 is acted on by [activation, same complex, shared input] HEATR1, NOL11, UTP15, UTP4, WDR43, WDR75.
FCF1 is acted on by [activation] BOP1, NCL, NOL12, RBM28, RRP1.
FCF1 is acted on by [catalysis] C1D, EXOSC1, EXOSC2, EXOSC3, EXOSC4, EXOSC6, EXOSC7, EXOSC8, EXOSC9, MPHOSPH6.
FCF1 is functionally linked, without direction, to [same complex, shared input] RPS14, RPS2, RPS6, RPS7, RPS9.
FCF1 is functionally linked, without direction, to [same reaction] FTSJ3, NIP7, RPS11, RPS13, RPS15A, RPS16, RPS23, RPS24, RPS27, RPS27L, RPS28, RPS3A, RPS5, RPS8.